coagulation factor II (thrombin) receptor-like 1
KEGG ortholog K04234
Symbol: F2RL1, PAR2

[Pathways]
Neuroactive ligand-receptor interaction (map04080)
Inflammatory mediator regulation of TRP channels (map04750)
African trypanosomiasis (map05143)

[Functional classification]
KEGG Orthology (KO) > Brite Hierarchies > Protein families: signaling and cellular processes > G protein-coupled receptors
G protein-coupled receptors > Rhodopsin family > Peptide > Thrombin

[Genes in model organisms]
Homo sapiens (human): F2RL1
Mus musculus (house mouse): F2rl1
Rattus norvegicus (rat): F2rl1
Danio rerio (zebrafish): f2rl1.2, f2rl1.1

[Cross-references]
GO: 0015057
TC: 9.A.14.13.12

[References]
Bohm SK et al. Molecular cloning, expression and potential functions of the human proteinase-activated receptor-2. Biochem J 314 ( Pt 3):1009-16 (1996) PMID:8615752
